Influence of miR-300 on apoptosis pathway
MicroRNA signature of cis-platin resistant vs. cis-platin sensitive ovarian cancer cell lines. Smriti Kumar, et al. J Ovarian Res. 2011;4:17-17. PMC3205057, F6

Influence of miR-300 on apoptosis pathway. Kyoto Encyclopedia of Genes and Genomes (KEGG) analysis was used to identify the putative targets (yellow) for miR-300.

Text mining of the figure suggests these Homo sapiens genes: FAS, TRADD, FADD, BAD
Text mining of the figure suggests these Mus musculus genes: Fas, Casp3, Tradd, Fadd, ap, su, Ngp, Bad
